Caption: Rewiring of the metabolic fate of AAs in cancers: Gln- derived Glu yield α-kg through both transamination or dehydrogenation, by means of AST, ALT, PSAT, or GDH, respectively. The first pathway prevails in conditions of glucose abundance, resulting in production of the NEAAs Asp, Ala, and Ser, and enabling proliferation. Asp is used in nucleotide synthesis while α-kg, Ala, and Ser can feed the TCA cycle. On the other hand, GDH is activated during glucose scarcity or cell quiescence, supporting cell survival and stress resistance. Furthermore, GLS-derived ammonia in cancer can stimulate autophagy, lipogenesis, or being re-incorporated to Glu synthesis, which can be re-routed for transamination and biomass production. Abbreviations: Gln, glutamine; Glu, glutamate; Asp, aspartate; Ala, alanine; Ser, serine; GDH, glutamate dehydrogenase; GLS, glutaminase. AST, aspartate transaminase; ALT, alanine transaminase; PSAT, phosphoserine transaminase; Oaa, oxaloacetate; Pyr, pyruvate; 3-Php, 3-phosphohydroxypyruvate; α-KG, alpha-ketoglutarate.
Paper: Amino Acids in Cancer and Cachexia: An Integrated View. Maurizio Ragni, et al. Cancers (Basel). 2022 Nov;14(22):5691. PMC9688864, F1
Pathway figure: Amino Acids in Cancer and Cachexia: An Integrated View
